Text mining of the figure suggests these Homo sapiens genes: TNF, FAS, FADD, DAXX, TRAF2, BAS, AIP, F3, ATF4, BAD, BID, CASP12, NEB, CASP3, CASP7, CASP2, DIABLO, HTRA2, MEI1, ACF, CAD

Caption: KEGG pathway analysis of apoptosis signaling based on DEGs of 0.8 mg/kg of triptolide versus control group. The red rectangle nodes represent up-regulated genes and the green rectangle nodes represent down-regulated genes.
Paper: Comprehensive analysis of transcriptomics and metabolomics to understand triptolide-induced liver injury in mice. Jie Zhao, et al. Toxicol Lett. ;333:290-302. PMC7783549, F7
Pathway figure: Comprehensive analysis of transcriptomics and metabolomics to understand triptolide-induced liver injury in mice
